One subsystem of Published model iJS747, a genome-scale metabolic model of Geobacter sulfurreducens PCA: 9 reactions and 3 genes.
The model file names no subsystems; reactions are grouped by the subsystem or pathway that their identifiers have in BiGG, VMH, KEGG or MetaCyc, so a group may be only a fragment of its pathway.

1. fatty-acid--CoA ligase (hexadecanoate)
   atp + coa + hdca => amp + pmtcoa + ppi  (cytoplasm)
   Genes: GSU1677 or GSU1103 or GSU0229

2. fatty-acid--CoA ligase (octadecanoate)
   atp + coa + ocdca => amp + ppi + strcoa  (cytoplasm)
   Genes: GSU1677 or GSU1103 or GSU0229

3. b-ketoacyl synthetase (Iso-C14:0), EC 2.3.1.41
   14 h + ibcoa + 5 malcoa + 10 nadph => 5 co2 + 6 coa + fa1 + 4 h2o + 10 nadp  (cytoplasm)

4. b-ketoacyl synthetase (n-C18:1)
   accoa + 22 h + 8 malcoa + 15 nadph => 8 co2 + 9 coa + 7 h2o + 15 nadp + ocdcea  (cytoplasm)

5. fatty-acid--CoA ligase (octadecenoate)
   atp + coa + ocdcea => amp + odecoa + ppi  (cytoplasm)
   Genes: GSU1677 or GSU1103 or GSU0229

6. b-ketoacyl synthetase (Iso-C15:0), EC 2.3.1.41
   14 h + ivcoa + 5 malcoa + 10 nadph => 5 co2 + 6 coa + fa3 + 4 h2o + 10 nadp  (cytoplasm)

7. b-ketoacyl synthetase (Anteiso-C15:0), EC 2.3.1.41
   2mbcoa + 14 h + 5 malcoa + 10 nadph => 5 co2 + 6 coa + fa4 + 4 h2o + 10 nadp  (cytoplasm)

8. b-ketoacyl synthetase (n-C16:1)
   accoa + 19 h + 7 malcoa + 13 nadph => 7 co2 + 8 coa + 6 h2o + hdcea + 13 nadp  (cytoplasm)

9. b-ketoacyl synthetase (Iso-C17:1), EC 2.3.1.41
   16 h + ivcoa + 6 malcoa + 11 nadph => 6 co2 + 7 coa + fa9 + 5 h2o + 11 nadp  (cytoplasm)

Genes: GSU1677, GSU1103, GSU0229

Subsystem: Fatty acid synthesis